tRNA Charging in Escherichia coli
Subsystem of Zhuang2011 - Ecoli FBA with membrane economics (BioModels MODEL1105030000), a genome-scale metabolic model of Escherichia coli. It holds 20 reactions and 22 genes.

reaction | equation | compartment | EC | gene rule | PMID
Alanyl tRNA synthetase | L-Alanine + ATP + tRNA-Ala -> L-Alanyl-tRNA-Ala + AMP + Diphosphate | cytoplasm | 6.1.1.7 | alaS [b2697] | -
Arginyl tRNA synthetase | L-Arginine + ATP + tRNA-Arg -> AMP + L-Arginyl-tRNA-Arg + Diphosphate | cytoplasm | 6.1.1.19 | argS [b1876] | -
Asparaginyl tRNA synthetase | L-Asparagine + ATP + tRNA-Asn -> AMP + L-Asparaginyl-tRNA-Asn + Diphosphate | cytoplasm | 6.1.1.22 | asnS [b0930] | -
Aspartyl tRNA synthetase | L-Aspartate + ATP + tRNA-Asp -> AMP + L-Aspartyl-tRNA-Asp + Diphosphate | cytoplasm | 6.1.1.12, 6.1.1.23 | aspS [b1866] | -
Cysteinyl tRNA synthetase | ATP + L-Cysteine + tRNA-Cys -> AMP + L-Cysteinyl-tRNA-Cys + Diphosphate | cytoplasm | 6.1.1.15, 6.1.1.16 | cysS [b0526] | -
Glutaminyl tRNA synthetase | ATP + L-Glutamine + tRNA-Gln -> AMP + L-Glutaminyl-tRNA-Gln + Diphosphate | cytoplasm | 6.1.1.18 | glnS [b0680] | -
Glycyl tRNA synthetase | ATP + Glycine + tRNA-Gly -> AMP + Glycyl-tRNA-Gly + Diphosphate | cytoplasm | 6.1.1.14 | glyS [b3559] and glyQ [b3560] | -
Histidyl tRNA synthetase | ATP + L-Histidine + tRNA-His -> AMP + L-Histidyl-tRNA-His + Diphosphate | cytoplasm | 6.1.1.21 | hisS [b2514] | -
Isoleucyl tRNA synthetase | ATP + L-Isoleucine + tRNA-Ile -> AMP + L-Isoleucyl-tRNA-Ile + Diphosphate | cytoplasm | 6.1.1.5 | ileS [b0026] | -
Leucyl tRNA synthetase | ATP + L-Leucine + tRNA-Leu -> AMP + L-Leucyl-tRNA-Leu + Diphosphate | cytoplasm | 6.1.1.4 | leuS [b0642] | -
Lysyl tRNA synthetase | ATP + L-Lysine + tRNA-Lys -> AMP + L-Lysine-tRNA-Lys + Diphosphate | cytoplasm | 6.1.1.6 | lysU [b4129] or lysS [b2890] | -
Methionyl tRNA synthetase | ATP + L-Methionine + tRNA-Met -> AMP + L-Methionyl-tRNA-Met + Diphosphate | cytoplasm | 6.1.1.10 | metG [b2114] | -
Methionyl tRNA formyltransferase | 10-Formyltetrahydrofolate + L-Methionyl-tRNA-Met -> N-Formylmethionyl-tRNA + H + 5-6-7-8-Tetrahydrofolate | cytoplasm | 2.1.2.9 | fmt [b3288] | -
Phenylalanyl tRNA synthetase | ATP + L-Phenylalanine + tRNA-Phe -> AMP + L-Phenylalanyl-tRNA-Phe + Diphosphate | cytoplasm | 6.1.1.20 | pheT [b1713] and pheS [b1714] | -
Prolyl tRNA synthetase | ATP + L-Proline + tRNA-Pro -> AMP + Diphosphate + L-Prolyl-tRNA-Pro | cytoplasm | 6.1.1.15 | proS [b0194] | -
Seryl tRNA synthetase | ATP + L-Serine + tRNA-Ser -> AMP + Diphosphate + L-Seryl-tRNA-Ser | cytoplasm | 6.1.1.11 | serS [b0893] | -
Seryl tRNA synthetase selenocystein | ATP + L-Serine + tRNA-SeCys -> AMP + Diphosphate + L-Seryl-tRNA-Sec | cytoplasm | 6.1.1.11 | serS [b0893] | -
selenocysteine synthase | Selenophosphate + L-Seryl-tRNA-Sec -> H + Phosphate + L-Selenocysteinyl-tRNA-Sec | cytoplasm | 2.9.1.1 | selA [b3591] | -
Threonyl tRNA synthetase | ATP + L-Threonine + tRNA-Thr -> AMP + Diphosphate + L-Threonyl-tRNA-Thr | cytoplasm | 6.1.1.3 | thrS [b1719] | -
Tryptophanyl tRNA synthetase | ATP + tRNA-Trp + L-Tryptophan -> AMP + Diphosphate + L-Tryptophanyl-tRNA-Trp | cytoplasm | 6.1.1.2 | trpS [b3384] | -